Pathway figure: Celastrol: A Promising Agent Fighting against Cardiovascular Diseases
Paper: Celastrol: A Promising Agent Fighting against Cardiovascular Diseases. Zhexi Li, et al. Antioxidants (Basel). 2022 Aug;11(8):1597. PMC9405053, F1
Text mining of the figure suggests these Homo sapiens genes: GAL, TLR3, NLRP3, HSF1, ABCA1

Caption: The potential mechanisms underlying the anti-obesity effect of celastrol. Celastrol protects against obesity through both central and peripheral mechanisms. Mainly, in the hypothalamus, celastrol enhances leptin sensitivity by reducing ER stress via inhibition of PERK phosphorylation and possible GRP78, as well as activating IL1R and inhibiting PTP1B/TCPTP pathways. Celastrol can also attenuate food intake of obese mice by downregulating the levels of GAL, GALR1 and GALR3 in the brain. In terms of peripheral mechanisms, celastrol alleviates inflammatory responses by inhibiting both TLR3/NLRP3 inflammasome and NF-KB pathway. Celastrol also reduces inflammation and improves metabolic disorders by increasing Nur77/p62-mediated mitophagy. Celastrol activates HSF1/PGC1α, which results in the enhancement of energy expenditure and mitochondrial function in adipose tissues and muscles. Celastrol inhibits adipocyte differentiation and increases lipid metabolism by blocking PPARγ2- or C/EBPα-mediated transcriptional activity. Moreover, celastrol improves lipid metabolism by upregulating ABCA1, by reducing liver lipid synthesis, and by inhibiting gut lipid absorption by modulating gut microbiota. ABCA1—ATP-binding cassette transporter A1; C/EBPα—CCAAT/enhancer binding proteins-α; GAL—galanin; GALP—galanin-like peptides; GALR—galanin receptor; GRP78—78 kDa glucose-regulated protein; HSF1—heat shock factor 1; IL1R—interleukin-1 receptor; NF-κB—nuclear factor-κB; NLRP3—nucleotide-binding oligomerization domain—leucine-rich repeat—and pyrin domain containing 3; PGC-1α—peroxisome proliferator-activated receptor γ coactivator-1α; PERK—Protein kinase R-like ER kinase; PPARγ2—peroxisome proliferator-activated receptors-γ2; PTP1B—protein tyrosine phosphatase 1B; TCPTP—T-cell protein tyrosine phosphatase; TLR3—Toll-like receptor 3. Red arrows indicate “increase”, green arrows indicate “decrease”. Question marks mean “possible action and effect”.
